Peptidoglycan biosynthesis in Streptococcus gordonii (strain Challis / ATCC 35105 / BCRC 15272 / CH1 / DL1 / V288)

Class: Cell wall biogenesis

Member: D-alanine--D-alanine ligase, gene ddl (SGO_1447), UniProt A8AY66, EC 6.3.2.4
  2 D-alanine + ATP = D-alanyl-D-alanine + ADP + phosphate + H(+) [RHEA:11224]
  Cofactors: Mg(2+), Mn(2+)
  Location: Cytoplasm
  Function: Cell wall formation.
  Evidence for the pathway: by sequence model
Member: Phospho-N-acetylmuramoyl-pentapeptide-transferase, gene mraY (SGO_0576), UniProt A8AVT2, EC 2.7.8.13
  UDP-N-acetyl-alpha-D-muramoyl-L-alanyl-gamma-D-glutamyl-L-lysyl-D-alanyl-D-alanine + di-trans,octa-cis-undecaprenyl phosphate = Mur2Ac(oyl-L-Ala-gamma-D-Glu-L-Lys-D-Ala-D-Ala)-di-trans,octa-cis-undecaprenyl diphosphate + UMP [RHEA:21920]
  Cofactors: Mg(2+)
  Location: Cell membrane; Multi-pass membrane protein
  Function: Catalyzes the initial step of the lipid cycle reactions in the biosynthesis of the cell wall peptidoglycan: transfers peptidoglycan precursor phospho-MurNAc-pentapeptide from UDP-MurNAc-pentapeptide onto the lipid carrier undecaprenyl phosphate, yielding undecaprenyl-pyrophosphoryl-MurNAc-pentapeptide, known as lipid I.
  Evidence for the pathway: by sequence model
Member: UDP-N-acetylenolpyruvoylglucosamine reductase, gene murB (SGO_0804), UniProt A8AWE3, EC 1.3.1.98
  UDP-N-acetyl-alpha-D-muramate + NADP(+) = UDP-N-acetyl-3-O-(1-carboxyvinyl)-alpha-D-glucosamine + NADPH + H(+) [RHEA:12248]
  Cofactors: FAD
  Location: Cytoplasm
  Evidence for the pathway: by sequence model
Member: UDP-N-acetylmuramate--L-alanine ligase, gene murC (SGO_0515), UniProt A8AVM1, EC 6.3.2.8
  UDP-N-acetyl-alpha-D-muramate + L-alanine + ATP = UDP-N-acetyl-alpha-D-muramoyl-L-alanine + ADP + phosphate + H(+) [RHEA:23372]
  Location: Cytoplasm
  Function: Cell wall formation.
  Evidence for the pathway: by sequence model
Member: UDP-N-acetylmuramoylalanine--D-glutamate ligase, gene murD (SGO_0671), UniProt A8AW14, EC 6.3.2.9
  UDP-N-acetyl-alpha-D-muramoyl-L-alanine + D-glutamate + ATP = UDP-N-acetyl-alpha-D-muramoyl-L-alanyl-D-glutamate + ADP + phosphate + H(+) [RHEA:16429]
  Location: Cytoplasm
  Evidence for the pathway: by sequence model
Member: UDP-N-acetylglucosamine--N-acetylmuramyl-(pentapeptide) pyrophosphoryl-undecaprenol N-acetylglucosamine transferase, gene murG (SGO_0672), UniProt A8AW15, EC 2.4.1.227
  Mur2Ac(oyl-L-Ala-gamma-D-Glu-L-Lys-D-Ala-D-Ala)-di-trans,octa-cis-undecaprenyl diphosphate + UDP-N-acetyl-alpha-D-glucosamine = beta-D-GlcNAc-(1->4)-Mur2Ac(oyl-L-Ala-gamma-D-Glu-L-Lys-D-Ala-D-Ala)-di-trans,octa-cis-undecaprenyl diphosphate + UDP + H(+) [RHEA:23192]
  Location: Cell membrane; Peripheral membrane protein; Cytoplasmic side
  Evidence for the pathway: by sequence model
Member: Glutamate racemase, gene murI (SGO_1676), UniProt A8AYU3, EC 5.1.1.3
  L-glutamate = D-glutamate [RHEA:12813]
  Evidence for the pathway: by sequence model
